Defective visual phototransduction due to ABCA4 loss of function

Organism: Homo sapiens
Source: Reactome R-HSA-9918454

Part of: Retinoid cycle disease events

ATP-binding cassette protein A4 (ABCA4, ABCR), expressed exclusively in retinal photoreceptors, is thought to be involved in the clearance of toxic by-products of the retinoid cycle. Defects in ABCA4 cause a diverse range of human diseases. One such disease is Stargardt's disease type 1 (STGD1, MIM:248200) (Allikmets et al. 1997), an autosomal recessive form of juvenile macular degeneration leading to progressive irreversible loss of central vision and delayed dark adaptation. STGD1 was first identified by Stargardt in 1909 (Stargardt, Arch. Klin. Exp. Ophthal. 71: 534-549, 1909), has an approximate prevalence of 1 in 10,000 (see reviews Paskowitz et al. 2006, Walia & Fishman 2009) and is usually diagnosed within the first two decades of life.
PMID: 16707518, 19373676, 9054934

Steps:

Reaction 1: Defective ABCA4 does not transport NRPE from disc membranes
ATP-binding cassette protein A4 (ABCA4, ABCR), expressed exclusively in retinal photoreceptors, is thought to be involved in the clearance of toxic by-products of the retinoid cycle. Defects in ABCA4 cause a diverse range of human diseases. One such disease is Stargardt's disease type 1 (STGD1, MIM:248200) (Allikmets et al. 1997), an autosomal recessive form of juvenile macular degeneration leading to progressive irreversible loss of central vision and delayed dark adaptation. STGD1 was first identified by Stargardt in 1909 (Stargardt, Arch. Klin. Exp. Ophthal. 71: 534-549, 1909), has an approximate prevalence of 1 in 10,000 (see reviews Paskowitz et al. 2006, Walia & Fishman 2009) and is usually diagnosed within the first two decades of life.
The cause of retinal cell death is believed to be due to the accumulation of an age-related pigment called lipofuscin, which contains toxic by-products of the visual cycle (see review Sparrow et al. 2009). One prevelant toxic by-product, diretinoid-pyridinium-ethanolamine (A2E), is formed from condensation of two molecules of all-trans-retinal and one molecule of phosphatidylethanolamine (PE). Its precursors (atRAL and N-retinyl-phosphatidylethanolamine (NRPE)) are found in ocular tissues from Stargardt patients (Rozet et al. 1998). Another toxic intermediate is atRAL itself, the precursor to A2E. Studies in Abca4- and Rdh-deficient mice reveal atRAL's involvement in acute light-induced retinopathy (Maeda et al. 2009a, b).
Common mutations leading to STGD1 are A1038V, G1961E (Lewis et al. 1999), G863A (or delG863, not described here; Maugeri et al. 1999), R943Q (Allikmets et al. 1997) and T1428M (thought to be prevelant in 8% of the Japanese population; Kuroiwa et al. 1999).
Failed reaction: it does not take place, and no products form. Normal inputs: NRPE [photoreceptor outer segment membrane] + H2O [cytosol] + ATP [cytosol]
Defective catalyst: ABCA4 mutants [photoreceptor disc membrane], lacking its normal retinol transmembrane transporter activity
Where:
  NRPE = N-retinylidenephosphatidylethanolamine
  ABCA4 mutants = any of ABCA4 A1028V, ABCA4 G1961E, ABCA4 G863A, ABCA4 R943Q
PMID: 19553623, 16707518, 19666736, 19304658, 19373676, 9781034, 9054934

Members (1): ABCA4